Relations of Homo sapiens ME1 in PathBank, through Pathway Commons
Pathway Commons derived these pairs by rule from the database's reactions. Any PMIDs belong to those reactions, and may not test the pair.

ME1 catalyses a step that follows the step catalysed by AGXT; CA1; CTH; GLDC; GPT; GPT2; HSD17B3; MPST; NADK; NPL; SDS.
ME1 catalyses a step that precedes the step catalysed by AGXT [PMID 6783036]; CPS1; GPT [PMID 1931970, 1935931, 1993674, 7757881, 9119391, 11863375 and 4 more]; GPT2 [PMID 1993674, 11863375]; HSD17B3; SDS; SOD1; SOD2; SOD3.